PDE6H (Homo sapiens): relations recorded in Recon X
Pathway Commons derived these pairs by rule from the database's reactions. Any PMIDs belong to those reactions, and may not test the pair.

PDE6H catalyses a step that follows the step catalysed by GUCY1A1 [PMID 1352257, 7601467, 7761400, 7777544, 7954658, 8786098 and 24 more]; GUCY1A2 [PMID 1352257, 7601467, 7761400, 7777544, 7954658, 8786098 and 24 more]; GUCY1B1 [PMID 1352257, 7601467, 7761400, 7777544, 7954658, 8786098 and 24 more]; GUCY1B2 [PMID 1352257, 7601467, 7761400, 7777544, 7954658, 8786098 and 24 more]; GUCY2C [PMID 1352257, 7601467, 7761400, 7777544, 7954658, 8786098 and 24 more]; GUCY2D [PMID 1352257, 7601467, 7761400, 7777544, 7954658, 8786098 and 24 more]; GUCY2F [PMID 1352257, 7601467, 7761400, 7777544, 7954658, 8786098 and 24 more]; NPR1 [PMID 1352257, 7601467, 7761400, 7777544, 7954658, 8786098 and 24 more].
PDE6H catalyses a step that precedes the step catalysed by AKR1A1 [PMID 8786098, 8884271, 9210593, 9419816, 9624146, 9716380 and 12 more]; AKR1B1 [PMID 8786098, 8884271, 9210593, 9419816, 9624146, 9716380 and 12 more]; GMPR [PMID 8188226, 8786098, 8884271, 9210593, 9419816, 9624146 and 12 more]; GMPR2 [PMID 8188226, 8786098, 8884271, 9210593, 9419816, 9624146 and 12 more]; GUK1 [PMID 8786098, 8884271, 9210593, 9419816, 9624146, 9716380 and 10 more]; NT5C2 [PMID 8450671, 8786098, 8884271, 9210593, 9419816, 9624146 and 11 more].
PDE6H controls consumption of 3',5'-cyclic GMP(1-) [PMID 8786098, 8884271, 9210593, 9419816, 9624146, 9716380 and 10 more].
PDE6H controls production of guanosine 5'-monophosphate(2-) [PMID 8786098, 8884271, 9210593, 9419816, 9624146, 9716380 and 10 more].
PDE6H is in a complex with PDE6A; PDE6B.